NUPR1 (nuclear protein 1, transcriptional regulator)
Homo sapiens, PhosphoSitePlus regulatory sites

Protein type: Apoptosis; Cell cycle regulation; Cell development/differentiation
UniProt: O60356

Modified sites with a known effect (5):
- K65 acetylation: SPGGHERkLVTKLQN | domain Phospho_p8 | function: intracellular localization | note: regulates nuclear transport | PMID 16294328
- T68 phosphorylation: GHERKLVtKLQNSER | domain Phospho_p8 | function: molecular association, regulation; protein conformation | protein binding: KPNA4 (disrupted) | PMID 32933064
- K69 acetylation: HERKLVTkLQNSERK | domain Phospho_p8 | function: intracellular localization | note: regulates nuclear transport | PMID 16294328
- K76 acetylation: KLQNSERkKRGARR_ | domain Phospho_p8 | function: intracellular localization | note: regulates nuclear transport | PMID 16294328
- K77 acetylation: LQNSERKkRGARR__ | domain Phospho_p8 | function: intracellular localization | note: regulates nuclear transport | PMID 16294328
